RbsR2 regulon
Rhodobacter sphaeroides 2.4.1, RegPrecise 3

Biological process: Ribose utilization
Effector: Ribose
Regulator family: LacI
Regulator locus tag: RSP_3686
Regulog: RbsR2 - Rhodobacterales
Regulator type: Transcription factor
Regulation mode: repressor
Size: 7 genes in 2 operons
Method: comparative genomics reconstruction; positions are relative to the first gene's start codon

Regulated operons:
- rbsR2-rbsA-rbsB-rbsC-COG1735-COG5426. Sites: CAGATAAACCAGTTTACTAA at -61 (score 5.3); TTACTAAACCGATTTACTTC at -48 (score 5.7). Genes: rbsR2 (RSP_3686): Transcriptional repressor of ribose utilization, LacI family; rbsA (RSP_3687): Ribose ABC transporter, periplasmic ribose-binding protein rbsA; rbsB (RSP_3688): Ribose ABC transporter, ATP-binding protein rbsB; rbsC (RSP_3689): Ribose ABC transporter, inner membrane protein rbsC; COG1735 (RSP_3690): phosphotriesterase-like protein; COG5426 (RSP_3691): Uncharacterized membrane protein.
- COG0624. Site: GTTGTAAACCGCTTTACTGA at -70 (score 6). Genes: COG0624 (RSP_3695): Acetylornithine deacetylase (EC 3.5.1.16).
